C1y-C1y:*-*:C1x+C1y+O1a-C1x+C1y+O1a
KEGG reaction class RC00528 (atom-type changes at the reaction centre, the different atoms and the matched atoms)

Substrate-product pairs
- UDP-D-xylose / UDP-L-arabinose
- CDP-3,6-dideoxy-D-glucose / CDP-3,6-dideoxy-D-mannose

Reactions
- UDP-L-arabinose <=> UDP-D-xylose (R01473)
- CDP-3,6-dideoxy-D-glucose <=> CDP-3,6-dideoxy-D-mannose (R04266)

Pathways
- Amino sugar and nucleotide sugar metabolism (rn00520)
- Biosynthesis of various nucleotide sugars (rn00541)
- Metabolic pathways (rn01100)
- Biosynthesis of nucleotide sugars (rn01250)

Orthologs
- UDP-arabinose 4-epimerase [EC:5.1.3.5] (K12448)
- CDP-paratose 2-epimerase [EC:5.1.3.10] (K12454)
